Possible Homo sapiens genes, matched automatically to the figure's text: CTNNB1, CXCR4, CX3CR1, CDH1, SLIT2, CX3CL1, CXCL12, PLXND1, SEMA3D, ROBO3

Caption: The communication between tumor cells and nerves facilitates tumor perineural invasion. Several mediators are involved in the intricate cancer-neuron communication, including chemokines (such as CX3CL1, CXCL10, CCL21), SLIT2, and the axon guidance molecule SEMA3D. CX3CL1, highly expressed in various neurons, plays a role in the adhesion between nerve cells and stromal cells. This adhesion is enhanced when tumor cells express specific adhesion molecules, promoting tumor migration towards nerves. Peripheral nerves secrete CXCL12, which, through its receptor CXCR4, can upregulate invasion-related genes like MMP-2 and uPA, as well as the AKT signaling pathway, thereby facilitating the migration and invasion of pancreatic cancer cells. Additionally, the CXCL10-CXCR3 and CCL21-CCR7 chemokine axes regulate pancreatic cancer cell migration via the AKT and ERK signaling pathways. The secretion of the axon guidance molecule SEMA3D, through the NGF-TRKA and ANAX2-SEMA3D-PLXND1 signaling axes, promotes bidirectional chemotaxis between nerves and tumors, narrowing the distance between tumor cells and nerves
Paper: Periampullary cancer and neurological interactions: current understanding and future research directions. Yuchen Wang, et al. Front Oncol. 2024;14(NA). PMC10985190, F4
Pathway figure: Communication between tumor cells and nerves facilitates tumor perineural invasion
